S-(1,2-dichlorovinyl)cysteine (part 9 of 20)
Homo sapiens, Comparative Toxicogenomics Database, MeSH C039961

- [S-(1,2-dichlorovinyl)cysteine affects the susceptibility to Lipopolysaccharides] which results in increased expression of IGFBP3 mRNA (PMID 35811015)
- [S-(1,2-dichlorovinyl)cysteine affects the susceptibility to Lipopolysaccharides] which results in increased expression of IGFBP4 mRNA (PMID 35811015)
- [S-(1,2-dichlorovinyl)cysteine co-treated with Lipopolysaccharides] results in decreased expression of IGFBP4 mRNA (PMID 35811015)
- [S-(1,2-dichlorovinyl)cysteine affects the susceptibility to Lipopolysaccharides] which results in increased expression of IGFBP5 mRNA (PMID 35811015)
- [S-(1,2-dichlorovinyl)cysteine co-treated with Lipopolysaccharides] results in decreased expression of IGFBP5 mRNA (PMID 35811015)
- [S-(1,2-dichlorovinyl)cysteine affects the susceptibility to Lipopolysaccharides] which results in increased expression of IGKV1OR9-2 mRNA (PMID 35811015)
- [S-(1,2-dichlorovinyl)cysteine co-treated with Lipopolysaccharides] results in decreased expression of IGLON5 mRNA (PMID 35811015)
- [S-(1,2-dichlorovinyl)cysteine affects the susceptibility to Lipopolysaccharides] which results in increased expression of IGSF11 mRNA (PMID 35811015)
- [S-(1,2-dichlorovinyl)cysteine affects the susceptibility to Lipopolysaccharides] which results in increased expression of IGSF22 mRNA (PMID 35811015)
- [S-(1,2-dichlorovinyl)cysteine affects the susceptibility to Lipopolysaccharides] which results in increased expression of IGSF23 mRNA (PMID 35811015)
- [S-(1,2-dichlorovinyl)cysteine co-treated with Lipopolysaccharides] results in increased expression of IGSF23 mRNA (PMID 35811015)
- S-(1,2-dichlorovinyl)cysteine inhibits the reaction [Lipopolysaccharides results in increased expression of IGSF3 mRNA] (PMID 35811015)
- [S-(1,2-dichlorovinyl)cysteine co-treated with Lipopolysaccharides] results in decreased expression of IGSF6 mRNA (PMID 35811015)
- [S-(1,2-dichlorovinyl)cysteine affects the susceptibility to Lipopolysaccharides] which results in increased expression of IKBKE-AS1 mRNA (PMID 35811015)
- [S-(1,2-dichlorovinyl)cysteine co-treated with Lipopolysaccharides] results in increased expression of IKBKE-AS1 mRNA (PMID 35811015)
- [S-(1,2-dichlorovinyl)cysteine affects the susceptibility to Lipopolysaccharides] which results in increased expression of IKZF2 mRNA (PMID 35811015)
- [S-(1,2-dichlorovinyl)cysteine affects the susceptibility to Lipopolysaccharides] which results in increased expression of IKZF3 mRNA (PMID 35811015)
- S-(1,2-dichlorovinyl)cysteine inhibits the reaction [Lipopolysaccharides results in increased expression of IL10 mRNA] (PMID 35811015)
- [S-(1,2-dichlorovinyl)cysteine affects the susceptibility to Lipopolysaccharides] which results in increased expression of IL10RA mRNA (PMID 35811015)
- S-(1,2-dichlorovinyl)cysteine inhibits the reaction [Lipopolysaccharides results in increased expression of IL12A mRNA] (PMID 35811015)
- [S-(1,2-dichlorovinyl)cysteine co-treated with Lipopolysaccharides] results in increased expression of IL12B mRNA (PMID 35811015)
- S-(1,2-dichlorovinyl)cysteine inhibits the reaction [Lipopolysaccharides results in increased expression of IL12B mRNA] (PMID 35811015)
- [S-(1,2-dichlorovinyl)cysteine co-treated with Lipopolysaccharides] results in increased expression of IL13RA2 mRNA (PMID 35811015)
- S-(1,2-dichlorovinyl)cysteine inhibits the reaction [Lipopolysaccharides results in increased expression of IL15 mRNA] (PMID 35811015)
- [S-(1,2-dichlorovinyl)cysteine co-treated with Lipopolysaccharides] results in increased expression of IL15RA mRNA (PMID 35811015)
- S-(1,2-dichlorovinyl)cysteine inhibits the reaction [Lipopolysaccharides results in increased expression of IL15RA mRNA] (PMID 35811015)
- [S-(1,2-dichlorovinyl)cysteine co-treated with Lipopolysaccharides] results in decreased expression of IL16 mRNA (PMID 35811015)
- [S-(1,2-dichlorovinyl)cysteine affects the susceptibility to Lipopolysaccharides] which results in increased expression of IL17REL mRNA (PMID 35811015)
- [S-(1,2-dichlorovinyl)cysteine affects the susceptibility to Lipopolysaccharides] which results in increased expression of IL18R1 mRNA (PMID 35811015)
- [S-(1,2-dichlorovinyl)cysteine co-treated with Lipopolysaccharides] results in increased expression of IL18R1 mRNA (PMID 35811015)
- [S-(1,2-dichlorovinyl)cysteine affects the susceptibility to Lipopolysaccharides] which results in increased expression of IL18RAP mRNA (PMID 35811015)
- [S-(1,2-dichlorovinyl)cysteine co-treated with Lipopolysaccharides] results in increased expression of IL18RAP mRNA (PMID 35811015)
- [S-(1,2-dichlorovinyl)cysteine co-treated with Lipopolysaccharides] results in increased expression of IL1A mRNA (PMID 35811015)
- S-(1,2-dichlorovinyl)cysteine inhibits the reaction [Lipopolysaccharides results in increased expression of IL1A mRNA] (PMID 35811015)
- [S-(1,2-dichlorovinyl)cysteine affects the susceptibility to Lipopolysaccharides] which results in increased expression of IL1B mRNA (PMID 35811015)
- [S-(1,2-dichlorovinyl)cysteine co-treated with Lipopolysaccharides] results in increased expression of IL1B mRNA (PMID 35811015)
- S-(1,2-dichlorovinyl)cysteine inhibits the reaction [Lipopolysaccharides results in increased secretion of IL1B protein] (PMID 35811015)
- [S-(1,2-dichlorovinyl)cysteine affects the susceptibility to Lipopolysaccharides] which results in increased expression of IL1R1 mRNA (PMID 35811015)
- [S-(1,2-dichlorovinyl)cysteine affects the susceptibility to Lipopolysaccharides] which results in increased expression of IL1RAP mRNA (PMID 35811015)
- S-(1,2-dichlorovinyl)cysteine inhibits the reaction [Lipopolysaccharides results in increased expression of IL20 mRNA] (PMID 35811015)
- [S-(1,2-dichlorovinyl)cysteine co-treated with Lipopolysaccharides] results in increased expression of IL23A mRNA (PMID 35811015)
- S-(1,2-dichlorovinyl)cysteine inhibits the reaction [Lipopolysaccharides results in increased expression of IL23A mRNA] (PMID 35811015)
- S-(1,2-dichlorovinyl)cysteine inhibits the reaction [Lipopolysaccharides results in increased expression of IL24 mRNA] (PMID 35811015)
- S-(1,2-dichlorovinyl)cysteine inhibits the reaction [Lipopolysaccharides results in increased expression of IL27 mRNA] (PMID 35811015)
- [S-(1,2-dichlorovinyl)cysteine affects the susceptibility to Lipopolysaccharides] which results in increased expression of IL2RA mRNA (PMID 35811015)
- [S-(1,2-dichlorovinyl)cysteine co-treated with Lipopolysaccharides] results in decreased expression of IL31RA mRNA (PMID 35811015)
- [S-(1,2-dichlorovinyl)cysteine affects the susceptibility to Lipopolysaccharides] which results in increased expression of IL32 mRNA (PMID 35811015)
- [S-(1,2-dichlorovinyl)cysteine co-treated with Lipopolysaccharides] results in increased expression of IL32 mRNA (PMID 35811015)
- [S-(1,2-dichlorovinyl)cysteine affects the susceptibility to Lipopolysaccharides] which results in increased expression of IL33 mRNA (PMID 35811015)
- [S-(1,2-dichlorovinyl)cysteine co-treated with Lipopolysaccharides] results in increased expression of IL33 mRNA (PMID 35811015)
- [S-(1,2-dichlorovinyl)cysteine co-treated with Lipopolysaccharides] results in increased expression of IL36A mRNA (PMID 35811015)
- [S-(1,2-dichlorovinyl)cysteine co-treated with Lipopolysaccharides] results in increased expression of IL36B mRNA (PMID 35811015)
- [S-(1,2-dichlorovinyl)cysteine affects the susceptibility to Lipopolysaccharides] which results in increased expression of IL36G mRNA (PMID 35811015)
- [S-(1,2-dichlorovinyl)cysteine co-treated with Lipopolysaccharides] results in increased expression of IL36G mRNA (PMID 35811015)
- [S-(1,2-dichlorovinyl)cysteine affects the susceptibility to Lipopolysaccharides] which results in increased expression of IL36RN mRNA (PMID 35811015)
- [S-(1,2-dichlorovinyl)cysteine co-treated with Lipopolysaccharides] results in increased expression of IL36RN mRNA (PMID 35811015)
- [S-(1,2-dichlorovinyl)cysteine co-treated with Lipopolysaccharides] results in increased expression of IL37 mRNA (PMID 35811015)
- [S-(1,2-dichlorovinyl)cysteine affects the susceptibility to Lipopolysaccharides] which results in increased expression of IL4I1 mRNA (PMID 35811015)
- [S-(1,2-dichlorovinyl)cysteine affects the susceptibility to Lipopolysaccharides] which results in increased expression of IL5 mRNA (PMID 35811015)
- [S-(1,2-dichlorovinyl)cysteine co-treated with Lipopolysaccharides] results in increased expression of IL5 mRNA (PMID 35811015)
- [S-(1,2-dichlorovinyl)cysteine co-treated with Lipopolysaccharides] results in increased expression of IL6 mRNA (PMID 35811015)
- S-(1,2-dichlorovinyl)cysteine inhibits the reaction [Lipopolysaccharides results in increased expression of IL6 mRNA] (PMID 35811015)
- S-(1,2-dichlorovinyl)cysteine inhibits the reaction [Lipopolysaccharides results in increased secretion of IL6 protein] (PMID 35811015)
- [S-(1,2-dichlorovinyl)cysteine affects the susceptibility to Lipopolysaccharides] which results in increased expression of IL6-AS1 mRNA (PMID 35811015)
- [S-(1,2-dichlorovinyl)cysteine affects the susceptibility to Lipopolysaccharides] which results in increased expression of IL7 mRNA (PMID 35811015)
- S-(1,2-dichlorovinyl)cysteine inhibits the reaction [Lipopolysaccharides results in increased expression of IL7R mRNA] (PMID 35811015)
- [S-(1,2-dichlorovinyl)cysteine co-treated with Lipopolysaccharides] results in increased expression of ILDR1 mRNA (PMID 35811015)
- [S-(1,2-dichlorovinyl)cysteine co-treated with Lipopolysaccharides] results in decreased expression of IMPDH1P5 mRNA (PMID 35811015)
- [S-(1,2-dichlorovinyl)cysteine affects the susceptibility to Lipopolysaccharides] which results in increased expression of INA mRNA (PMID 35811015)
- [S-(1,2-dichlorovinyl)cysteine co-treated with Lipopolysaccharides] results in increased expression of INHBA mRNA (PMID 35811015)
- S-(1,2-dichlorovinyl)cysteine inhibits the reaction [Lipopolysaccharides results in increased expression of INHBA mRNA] (PMID 35811015)
- [S-(1,2-dichlorovinyl)cysteine co-treated with Lipopolysaccharides] results in increased expression of INHBE mRNA (PMID 35811015)
- [S-(1,2-dichlorovinyl)cysteine affects the susceptibility to Lipopolysaccharides] which results in increased expression of INKA1 mRNA (PMID 35811015)
- [S-(1,2-dichlorovinyl)cysteine co-treated with Lipopolysaccharides] results in decreased expression of INKA1 mRNA (PMID 35811015)
- [S-(1,2-dichlorovinyl)cysteine affects the susceptibility to Lipopolysaccharides] which results in increased expression of INKA2-AS1 mRNA (PMID 35811015)
- [S-(1,2-dichlorovinyl)cysteine affects the susceptibility to Lipopolysaccharides] which results in increased expression of INO80-AS1 mRNA (PMID 35811015)
- [S-(1,2-dichlorovinyl)cysteine co-treated with Lipopolysaccharides] results in increased expression of INO80-AS1 mRNA (PMID 35811015)
- [S-(1,2-dichlorovinyl)cysteine affects the susceptibility to Lipopolysaccharides] which results in increased expression of INPP5D mRNA (PMID 35811015)
- [S-(1,2-dichlorovinyl)cysteine co-treated with Lipopolysaccharides] results in decreased expression of INPP5D mRNA (PMID 35811015)
- [S-(1,2-dichlorovinyl)cysteine affects the susceptibility to Lipopolysaccharides] which results in increased expression of INSIG1 mRNA (PMID 35811015)
- [S-(1,2-dichlorovinyl)cysteine affects the susceptibility to Lipopolysaccharides] which results in increased expression of INSM1 mRNA (PMID 35811015)
- [S-(1,2-dichlorovinyl)cysteine co-treated with Lipopolysaccharides] results in decreased expression of INSM1 mRNA (PMID 35811015)
- [S-(1,2-dichlorovinyl)cysteine affects the susceptibility to Lipopolysaccharides] which results in increased expression of IPCEF1 mRNA (PMID 35811015)
- [S-(1,2-dichlorovinyl)cysteine co-treated with Lipopolysaccharides] results in decreased expression of IPCEF1 mRNA (PMID 35811015)
- [S-(1,2-dichlorovinyl)cysteine co-treated with Lipopolysaccharides] results in decreased expression of IQSEC2 mRNA (PMID 35811015)
- [S-(1,2-dichlorovinyl)cysteine affects the susceptibility to Lipopolysaccharides] which results in increased expression of IRAK2 mRNA (PMID 35811015)
- [S-(1,2-dichlorovinyl)cysteine co-treated with Lipopolysaccharides] results in increased expression of IRAK2 mRNA (PMID 35811015)
- [S-(1,2-dichlorovinyl)cysteine affects the susceptibility to Lipopolysaccharides] which results in increased expression of IRF1 mRNA (PMID 35811015)
- S-(1,2-dichlorovinyl)cysteine inhibits the reaction [Lipopolysaccharides results in increased expression of IRF4 mRNA] (PMID 35811015)
- [S-(1,2-dichlorovinyl)cysteine affects the susceptibility to Lipopolysaccharides] which results in increased expression of IRF7 mRNA (PMID 35811015)
- [S-(1,2-dichlorovinyl)cysteine affects the susceptibility to Lipopolysaccharides] which results in increased expression of IRF8 mRNA (PMID 35811015)
- [S-(1,2-dichlorovinyl)cysteine affects the susceptibility to Lipopolysaccharides] which results in increased expression of IRF9 mRNA (PMID 35811015)
- [S-(1,2-dichlorovinyl)cysteine affects the susceptibility to Lipopolysaccharides] which results in increased expression of IRS1 mRNA (PMID 35811015)
- S-(1,2-dichlorovinyl)cysteine inhibits the reaction [Lipopolysaccharides results in increased expression of IRX6 mRNA] (PMID 35811015)
- S-(1,2-dichlorovinyl)cysteine inhibits the reaction [Lipopolysaccharides results in increased expression of ISG15 mRNA] (PMID 35811015)
- S-(1,2-dichlorovinyl)cysteine inhibits the reaction [Lipopolysaccharides results in increased expression of ISG20 mRNA] (PMID 35811015)
- [S-(1,2-dichlorovinyl)cysteine affects the susceptibility to Lipopolysaccharides] which results in increased expression of ITFG2-AS1 mRNA (PMID 35811015)
- [S-(1,2-dichlorovinyl)cysteine co-treated with Lipopolysaccharides] results in decreased expression of ITGA11 mRNA (PMID 35811015)
- [S-(1,2-dichlorovinyl)cysteine co-treated with Lipopolysaccharides] results in decreased expression of ITGA3 mRNA (PMID 35811015)
- [S-(1,2-dichlorovinyl)cysteine co-treated with Lipopolysaccharides] results in decreased expression of ITGA4 mRNA (PMID 35811015)
- [S-(1,2-dichlorovinyl)cysteine affects the susceptibility to Lipopolysaccharides] which results in increased expression of ITGA6 mRNA (PMID 35811015)
- [S-(1,2-dichlorovinyl)cysteine co-treated with Lipopolysaccharides] results in increased expression of ITGB8 mRNA (PMID 35811015)
- S-(1,2-dichlorovinyl)cysteine inhibits the reaction [Lipopolysaccharides results in increased expression of ITGB8 mRNA] (PMID 35811015)
- [S-(1,2-dichlorovinyl)cysteine affects the susceptibility to Lipopolysaccharides] which results in increased expression of ITPKB mRNA (PMID 35811015)
- [S-(1,2-dichlorovinyl)cysteine co-treated with Lipopolysaccharides] results in decreased expression of ITPKB mRNA (PMID 35811015)
- [S-(1,2-dichlorovinyl)cysteine affects the susceptibility to Lipopolysaccharides] which results in increased expression of ITPR1-DT mRNA (PMID 35811015)
- [S-(1,2-dichlorovinyl)cysteine affects the susceptibility to Lipopolysaccharides] which results in increased expression of JADE2 mRNA (PMID 35811015)
- [S-(1,2-dichlorovinyl)cysteine affects the susceptibility to Lipopolysaccharides] which results in increased expression of JAKMIP2 mRNA (PMID 35811015)
- [S-(1,2-dichlorovinyl)cysteine co-treated with Lipopolysaccharides] results in decreased expression of JAKMIP2 mRNA (PMID 35811015)
- [S-(1,2-dichlorovinyl)cysteine affects the susceptibility to Lipopolysaccharides] which results in increased expression of JAZF1 mRNA (PMID 35811015)
- [S-(1,2-dichlorovinyl)cysteine co-treated with Lipopolysaccharides] results in decreased expression of JAZF1 mRNA (PMID 35811015)
- S-(1,2-dichlorovinyl)cysteine inhibits the reaction [Lipopolysaccharides results in decreased expression of JMJD1C-AS1 mRNA] (PMID 35811015)
- S-(1,2-dichlorovinyl)cysteine inhibits the reaction [Lipopolysaccharides results in decreased expression of JPH4 mRNA] (PMID 35811015)
- [S-(1,2-dichlorovinyl)cysteine co-treated with Lipopolysaccharides] results in decreased expression of JUP mRNA (PMID 35811015)
- [S-(1,2-dichlorovinyl)cysteine co-treated with Lipopolysaccharides] results in decreased expression of KALRN mRNA (PMID 35811015)
- [S-(1,2-dichlorovinyl)cysteine co-treated with Lipopolysaccharides] results in increased expression of KANK1 mRNA (PMID 35811015)
- [S-(1,2-dichlorovinyl)cysteine co-treated with Lipopolysaccharides] results in decreased expression of KANK3 mRNA (PMID 35811015)
- [S-(1,2-dichlorovinyl)cysteine affects the susceptibility to Lipopolysaccharides] which results in increased expression of KATNAL1 mRNA (PMID 35811015)
- [S-(1,2-dichlorovinyl)cysteine affects the susceptibility to Lipopolysaccharides] which results in increased expression of KAZALD1 mRNA (PMID 35811015)
- [S-(1,2-dichlorovinyl)cysteine affects the susceptibility to Lipopolysaccharides] which results in increased expression of KAZN mRNA (PMID 35811015)
- [S-(1,2-dichlorovinyl)cysteine affects the susceptibility to Lipopolysaccharides] which results in increased expression of KBTBD12 mRNA (PMID 35811015)
- [S-(1,2-dichlorovinyl)cysteine co-treated with Lipopolysaccharides] results in increased expression of KBTBD12 mRNA (PMID 35811015)
- [S-(1,2-dichlorovinyl)cysteine affects the susceptibility to Lipopolysaccharides] which results in increased expression of KBTBD7 mRNA (PMID 35811015)
- [S-(1,2-dichlorovinyl)cysteine co-treated with Lipopolysaccharides] results in increased expression of KCNA3 mRNA (PMID 35811015)
- S-(1,2-dichlorovinyl)cysteine inhibits the reaction [Lipopolysaccharides results in increased expression of KCNA3 mRNA] (PMID 35811015)
- [S-(1,2-dichlorovinyl)cysteine affects the susceptibility to Lipopolysaccharides] which results in increased expression of KCNAB1 mRNA (PMID 35811015)
- [S-(1,2-dichlorovinyl)cysteine co-treated with Lipopolysaccharides] results in decreased expression of KCND2 mRNA (PMID 35811015)
- S-(1,2-dichlorovinyl)cysteine inhibits the reaction [Lipopolysaccharides results in increased expression of KCND3 mRNA] (PMID 35811015)
- S-(1,2-dichlorovinyl)cysteine inhibits the reaction [Lipopolysaccharides results in decreased expression of KCNE3 mRNA] (PMID 35811015)
- [S-(1,2-dichlorovinyl)cysteine affects the susceptibility to Lipopolysaccharides] which results in increased expression of KCNF1 mRNA (PMID 35811015)
- [S-(1,2-dichlorovinyl)cysteine co-treated with Lipopolysaccharides] results in decreased expression of KCNF1 mRNA (PMID 35811015)
- S-(1,2-dichlorovinyl)cysteine inhibits the reaction [Lipopolysaccharides results in increased expression of KCNG3 mRNA] (PMID 35811015)
- [S-(1,2-dichlorovinyl)cysteine affects the susceptibility to Lipopolysaccharides] which results in increased expression of KCNG4 mRNA (PMID 35811015)
- [S-(1,2-dichlorovinyl)cysteine affects the susceptibility to Lipopolysaccharides] which results in increased expression of KCNIP1-OT1 mRNA (PMID 35811015)
- [S-(1,2-dichlorovinyl)cysteine co-treated with Lipopolysaccharides] results in decreased expression of KCNIP2 mRNA (PMID 35811015)
- [S-(1,2-dichlorovinyl)cysteine co-treated with Lipopolysaccharides] results in decreased expression of KCNIP3 mRNA (PMID 35811015)
- [S-(1,2-dichlorovinyl)cysteine affects the susceptibility to Lipopolysaccharides] which results in increased expression of KCNJ10 mRNA (PMID 35811015)
- [S-(1,2-dichlorovinyl)cysteine affects the susceptibility to Lipopolysaccharides] which results in increased expression of KCNJ5-AS1 mRNA (PMID 35811015)
- [S-(1,2-dichlorovinyl)cysteine co-treated with Lipopolysaccharides] results in decreased expression of KCNK13 mRNA (PMID 35811015)
- S-(1,2-dichlorovinyl)cysteine inhibits the reaction [Lipopolysaccharides results in increased expression of KCNK15 mRNA] (PMID 35811015)
- [S-(1,2-dichlorovinyl)cysteine affects the susceptibility to Lipopolysaccharides] which results in increased expression of KCNK2 mRNA (PMID 35811015)
- [S-(1,2-dichlorovinyl)cysteine co-treated with Lipopolysaccharides] results in increased expression of KCNK2 mRNA (PMID 35811015)
- S-(1,2-dichlorovinyl)cysteine inhibits the reaction [Lipopolysaccharides results in increased expression of KCNK5 mRNA] (PMID 35811015)
- [S-(1,2-dichlorovinyl)cysteine affects the susceptibility to Lipopolysaccharides] which results in increased expression of KCNN1 mRNA (PMID 35811015)
- [S-(1,2-dichlorovinyl)cysteine co-treated with Lipopolysaccharides] results in decreased expression of KCNN1 mRNA (PMID 35811015)
- [S-(1,2-dichlorovinyl)cysteine co-treated with Lipopolysaccharides] results in increased expression of KCNN2 mRNA (PMID 35811015)
- S-(1,2-dichlorovinyl)cysteine inhibits the reaction [Lipopolysaccharides results in increased expression of KCNN2 mRNA] (PMID 35811015)
- [S-(1,2-dichlorovinyl)cysteine affects the susceptibility to Lipopolysaccharides] which results in increased expression of KCNN3 mRNA (PMID 35811015)
- S-(1,2-dichlorovinyl)cysteine inhibits the reaction [Lipopolysaccharides results in increased expression of KCNQ4 mRNA] (PMID 35811015)
- [S-(1,2-dichlorovinyl)cysteine affects the susceptibility to Lipopolysaccharides] which results in increased expression of KCNS2 mRNA (PMID 35811015)
- [S-(1,2-dichlorovinyl)cysteine affects the susceptibility to Lipopolysaccharides] which results in increased expression of KCNS3 mRNA (PMID 35811015)
- [S-(1,2-dichlorovinyl)cysteine affects the susceptibility to Lipopolysaccharides] which results in increased expression of KCNU1 mRNA (PMID 35811015)
- [S-(1,2-dichlorovinyl)cysteine co-treated with Lipopolysaccharides] results in increased expression of KCNU1 mRNA (PMID 35811015)
- [S-(1,2-dichlorovinyl)cysteine affects the susceptibility to Lipopolysaccharides] which results in increased expression of KCNV1 mRNA (PMID 35811015)
- [S-(1,2-dichlorovinyl)cysteine co-treated with Lipopolysaccharides] results in increased expression of KCNV1 mRNA (PMID 35811015)
- [S-(1,2-dichlorovinyl)cysteine affects the susceptibility to Lipopolysaccharides] which results in increased expression of KCTD12 mRNA (PMID 35811015)
- [S-(1,2-dichlorovinyl)cysteine affects the susceptibility to Lipopolysaccharides] which results in increased expression of KCTD16 mRNA (PMID 35811015)
- S-(1,2-dichlorovinyl)cysteine inhibits the reaction [Lipopolysaccharides results in decreased expression of KCTD21-AS1 mRNA] (PMID 35811015)
- [S-(1,2-dichlorovinyl)cysteine affects the susceptibility to Lipopolysaccharides] which results in increased expression of KDM6A mRNA (PMID 35811015)
- [S-(1,2-dichlorovinyl)cysteine co-treated with Lipopolysaccharides] results in increased expression of KDM6A mRNA (PMID 35811015)
- [S-(1,2-dichlorovinyl)cysteine affects the susceptibility to Lipopolysaccharides] which results in increased expression of KDM6B mRNA (PMID 35811015)
- [S-(1,2-dichlorovinyl)cysteine co-treated with Lipopolysaccharides] results in increased expression of KDM6B mRNA (PMID 35811015)
- S-(1,2-dichlorovinyl)cysteine inhibits the reaction [Lipopolysaccharides results in decreased expression of KHK mRNA] (PMID 35811015)
- [S-(1,2-dichlorovinyl)cysteine co-treated with Lipopolysaccharides] results in increased expression of KIAA0319 mRNA (PMID 35811015)
- [S-(1,2-dichlorovinyl)cysteine affects the susceptibility to Lipopolysaccharides] which results in increased expression of KIAA0513 mRNA (PMID 35811015)
- [S-(1,2-dichlorovinyl)cysteine co-treated with Lipopolysaccharides] results in decreased expression of KIAA1614 mRNA (PMID 35811015)
- [S-(1,2-dichlorovinyl)cysteine affects the susceptibility to Lipopolysaccharides] which results in increased expression of KIAA1671 mRNA (PMID 35811015)
- [S-(1,2-dichlorovinyl)cysteine affects the susceptibility to Lipopolysaccharides] which results in increased expression of KIF14 mRNA (PMID 35811015)
- [S-(1,2-dichlorovinyl)cysteine co-treated with Lipopolysaccharides] results in decreased expression of KIF20A mRNA (PMID 35811015)
- [S-(1,2-dichlorovinyl)cysteine affects the susceptibility to Lipopolysaccharides] which results in increased expression of KIF25 mRNA (PMID 35811015)
- [S-(1,2-dichlorovinyl)cysteine co-treated with Lipopolysaccharides] results in decreased expression of KIF25 mRNA (PMID 35811015)
- [S-(1,2-dichlorovinyl)cysteine affects the susceptibility to Lipopolysaccharides] which results in increased expression of KIF26A mRNA (PMID 35811015)
- [S-(1,2-dichlorovinyl)cysteine affects the susceptibility to Lipopolysaccharides] which results in increased expression of KIF3C mRNA (PMID 35811015)
- [S-(1,2-dichlorovinyl)cysteine co-treated with Lipopolysaccharides] results in decreased expression of KIF4A mRNA (PMID 35811015)
- [S-(1,2-dichlorovinyl)cysteine affects the susceptibility to Lipopolysaccharides] which results in increased expression of KIF5A mRNA (PMID 35811015)
- [S-(1,2-dichlorovinyl)cysteine co-treated with Lipopolysaccharides] results in increased expression of KIF5A mRNA (PMID 35811015)
- [S-(1,2-dichlorovinyl)cysteine co-treated with Lipopolysaccharides] results in decreased expression of KIF7 mRNA (PMID 35811015)
- [S-(1,2-dichlorovinyl)cysteine affects the susceptibility to Lipopolysaccharides] which results in increased expression of KIR2DL3 mRNA (PMID 35811015)
- [S-(1,2-dichlorovinyl)cysteine affects the susceptibility to Lipopolysaccharides] which results in increased expression of KIR3DL2 mRNA (PMID 35811015)
- [S-(1,2-dichlorovinyl)cysteine affects the susceptibility to Lipopolysaccharides] which results in increased expression of KIR3DX1 mRNA (PMID 35811015)
- [S-(1,2-dichlorovinyl)cysteine co-treated with Lipopolysaccharides] results in decreased expression of KIR3DX1 mRNA (PMID 35811015)
- [S-(1,2-dichlorovinyl)cysteine co-treated with Lipopolysaccharides] results in decreased expression of KIRREL1 mRNA (PMID 35811015)
- S-(1,2-dichlorovinyl)cysteine promotes the reaction [Lipopolysaccharides results in decreased expression of KIRREL1 mRNA] (PMID 35811015)
- [S-(1,2-dichlorovinyl)cysteine affects the susceptibility to Lipopolysaccharides] which results in increased expression of KIRREL3 mRNA (PMID 35811015)
- [S-(1,2-dichlorovinyl)cysteine co-treated with Lipopolysaccharides] results in decreased expression of KIRREL3 mRNA (PMID 35811015)
- [S-(1,2-dichlorovinyl)cysteine affects the susceptibility to Lipopolysaccharides] which results in increased expression of KIT mRNA (PMID 35811015)
- [S-(1,2-dichlorovinyl)cysteine co-treated with Lipopolysaccharides] results in decreased expression of KIT mRNA (PMID 35811015)
- [S-(1,2-dichlorovinyl)cysteine co-treated with Lipopolysaccharides] results in increased expression of KITLG mRNA (PMID 35811015)
- [S-(1,2-dichlorovinyl)cysteine affects the susceptibility to Lipopolysaccharides] which results in increased expression of KL mRNA (PMID 35811015)
- [S-(1,2-dichlorovinyl)cysteine affects the susceptibility to Lipopolysaccharides] which results in increased expression of KLF12 mRNA (PMID 35811015)
- [S-(1,2-dichlorovinyl)cysteine co-treated with Lipopolysaccharides] results in decreased expression of KLF12 mRNA (PMID 35811015)
- [S-(1,2-dichlorovinyl)cysteine co-treated with Lipopolysaccharides] results in decreased expression of KLF4 mRNA (PMID 35811015)
- [S-(1,2-dichlorovinyl)cysteine affects the susceptibility to Lipopolysaccharides] which results in increased expression of KLF5 mRNA (PMID 35811015)
- [S-(1,2-dichlorovinyl)cysteine co-treated with Lipopolysaccharides] results in increased expression of KLF5 mRNA (PMID 35811015)
- [S-(1,2-dichlorovinyl)cysteine affects the susceptibility to Lipopolysaccharides] which results in increased expression of KLHDC8B mRNA (PMID 35811015)
- [S-(1,2-dichlorovinyl)cysteine co-treated with Lipopolysaccharides] results in decreased expression of KLHDC8B mRNA (PMID 35811015)
- [S-(1,2-dichlorovinyl)cysteine co-treated with Lipopolysaccharides] results in increased expression of KLHL1 mRNA (PMID 35811015)
- [S-(1,2-dichlorovinyl)cysteine co-treated with Lipopolysaccharides] results in increased expression of KLHL21 mRNA (PMID 35811015)
- [S-(1,2-dichlorovinyl)cysteine affects the susceptibility to Lipopolysaccharides] which results in increased expression of KLHL30 mRNA (PMID 35811015)
- [S-(1,2-dichlorovinyl)cysteine co-treated with Lipopolysaccharides] results in decreased expression of KLHL30 mRNA (PMID 35811015)
- [S-(1,2-dichlorovinyl)cysteine affects the susceptibility to Lipopolysaccharides] which results in increased expression of KLHL32 mRNA (PMID 35811015)
- [S-(1,2-dichlorovinyl)cysteine affects the susceptibility to Lipopolysaccharides] which results in increased expression of KLHL4 mRNA (PMID 35811015)
- [S-(1,2-dichlorovinyl)cysteine co-treated with Lipopolysaccharides] results in decreased expression of KLHL4 mRNA (PMID 35811015)
- [S-(1,2-dichlorovinyl)cysteine affects the susceptibility to Lipopolysaccharides] which results in increased expression of KLHL7-DT mRNA (PMID 35811015)
- [S-(1,2-dichlorovinyl)cysteine affects the susceptibility to Lipopolysaccharides] which results in increased expression of KLK10 mRNA (PMID 35811015)
